Equation: (2S)-2-hydroxy-3-oxobutyl phosphate + 5-amino-6-(D-ribitylamino)uracil = 6,7-dimethyl-8-(1-D-ribityl)lumazine + phosphate + 2 H2O + H(+)
Participants:
- (2S)-2-hydroxy-3-oxobutyl phosphate [(2S)-2-hydroxy-3-oxobutyl phosphate(2−)]: CHEBI:58830; formula C4H7O6P, charge -2; SMILES CC(=O)[C@@H](O)COP(=O)([O-])[O-]
- 5-amino-6-(D-ribitylamino)uracil: CHEBI:15934; formula C9H16N4O6, charge 0; SMILES Nc1c(NC[C@H](O)[C@H](O)[C@H](O)CO)[nH]c(=O)[nH]c1=O
- 6,7-dimethyl-8-(1-D-ribityl)lumazine [6,7-dimethyl-8-(1-D-ribityl)lumazine(1−)]: CHEBI:58201; formula C13H17N4O6, charge -1; SMILES Cc1nc2c(=O)[n-]c(=O)nc-2n(C[C@H](O)[C@H](O)[C@H](O)CO)c1C
- phosphate [hydrogenphosphate]: CHEBI:43474; formula HO4P, charge -2; SMILES O=P([O-])([O-])O
- H(+) [hydron]: CHEBI:15378; formula H, charge 1; SMILES [H+]
- 2 x H2O [water]: CHEBI:15377; formula H2O, charge 0; SMILES O
Reaction SMILES (left to right): CC(=O)[C@@H](O)COP(=O)([O-])[O-].NC1=C(NC[C@H](O)[C@H](O)[C@H](O)CO)NC(=O)NC1=O>>CC1=C(C)N(C[C@H](O)[C@H](O)[C@H](O)CO)/C2=N/C(=O)[N-]C(=O)C2=N1.O=P([O-])([O-])O.[H]O[H].[H]O[H].[H+]
Status: approved, chemically balanced.

- Macrococcoides caseolyticum (strain JCSC5402) (Macrococcus caseolyticus): ribH (B9E7J1; by sequence model)
- Magnetococcus marinus (strain ATCC BAA-1437 / JCM 17883 / MC-1): ribH (A0L3Z9; by sequence model)
- Mannheimia succiniciproducens (strain KCTC 0769BP / MBEL55E): ribH (Q65TX7; by sequence model)
- Maridesulfovibrio salexigens (strain ATCC 14822 / DSM 2638 / NCIMB 8403 / VKM B-1763) (Desulfovibrio salexigens): ribH (C6BYC7; by sequence model)
- Metallosphaera sedula (strain ATCC 51363 / DSM 5348 / JCM 9185 / NBRC 15509 / TH2): ribH (A4YCS3; by sequence model)
- Methanobrevibacter smithii (strain ATCC 35061 / DSM 861 / OCM 144 / PS): ribH (A5UMS3; by sequence model)
- Methanococcus aeolicus (strain ATCC BAA-1280 / DSM 17508 / OCM 812 / Nankai-3): ribH (A6UTD8; by sequence model)
- Methanococcus maripaludis (strain C5 / ATCC BAA-1333): ribH (A4G0E3; by sequence model)
- Methanococcus maripaludis (strain C6 / ATCC BAA-1332): ribH (A9A8P1; by sequence model)
- Methanococcus maripaludis (strain C7 / ATCC BAA-1331): ribH (A6VI37; by sequence model)
- Methanococcus maripaludis (strain DSM 14266 / JCM 13030 / NBRC 101832 / S2 / LL): ribH (P61730; by sequence model)
- Methanococcus vannielii (strain ATCC 35089 / DSM 1224 / JCM 13029 / OCM 148 / SB): ribH (A6UR43; by sequence model)
- Methanocorpusculum labreanum (strain ATCC 43576 / DSM 4855 / Z): ribH (A2SQG5; by sequence model)
- Methanoculleus marisnigri (strain ATCC 35101 / DSM 1498 / JR1): ribH (A3CRJ3; by sequence model)
- Methanopyrus kandleri (strain AV19 / DSM 6324 / JCM 9639 / NBRC 100938): ribH (Q8TYL5; by sequence model)
- Methanosarcina acetivorans (strain ATCC 35395 / DSM 2834 / JCM 12185 / C2A): ribH (Q8TPT7; by sequence model)
- Methanosarcina barkeri (strain Fusaro / DSM 804): ribH (Q46AS9; by sequence model)
- Methanosarcina mazei (strain ATCC BAA-159 / DSM 3647 / Goe1 / Go1 / JCM 11833 / OCM 88) (Methanosarcina frisia): ribH (Q8Q093; by sequence model)
- Methanothermobacter thermautotrophicus (strain ATCC 29096 / DSM 1053 / JCM 10044 / NBRC 100330 / Delta H) (Methanobacterium thermoautotrophicum): ribH (O27443; by sequence model)
- Methylibium petroleiphilum (strain ATCC BAA-1232 / LMG 22953 / PM1): ribH (A2SK12; by sequence model)
- Methylobacillus flagellatus (strain ATCC 51484 / DSM 6875 / VKM B-1610 / KT): ribH (Q1H425; by sequence model)
- Methylobacterium nodulans (strain LMG 21967 / CNCM I-2342 / ORS 2060): ribH (B8IPI3; by sequence model)
- Methylobacterium radiotolerans (strain ATCC 27329 / DSM 1819 / JCM 2831 / NBRC 15690 / NCIMB 10815 / 0-1): ribH (B1LZB2; by sequence model)
- Methylobacterium sp. (strain 4-46): ribH (B0UHS5; by sequence model)
- Methylocella silvestris (strain DSM 15510 / CIP 108128 / LMG 27833 / NCIMB 13906 / BL2): ribH (B8ENB9; by sequence model)
- Methylorubrum extorquens (strain CM4 / NCIMB 13688) (Methylobacterium extorquens): ribH (B7KUS7; by sequence model)
- Methylorubrum extorquens (strain PA1) (Methylobacterium extorquens): ribH (A9VYV8; by sequence model)
- Methylorubrum populi (strain ATCC BAA-705 / NCIMB 13946 / BJ001) (Methylobacterium populi): ribH (B1ZJM3; by sequence model)
- Micrococcus luteus (strain ATCC 4698 / DSM 20030 / JCM 1464 / CCM 169 / CCUG 5858 / IAM 1056 / NBRC 3333 / NCIMB 9278 / NCTC 2665 / VKM Ac-2230) (Micrococcus lysodeikticus): ribH (C5CBJ8; by sequence model)
- Microcystis aeruginosa (strain NIES-843 / IAM M-2473): ribH (B0JLM0; by sequence model)
- Moorella thermoacetica (strain ATCC 39073 / JCM 9320): ribH (Q2RK04; by sequence model)
- Mycobacterium avium (strain 104): ribH (A0QI08; by sequence model)
- Mycobacterium bovis (strain ATCC BAA-935 / AF2122/97): ribH (P66035; by sequence model)
- Mycobacterium leprae (strain Br4923): ribH (B8ZUN3; by sequence model)
- Mycobacterium leprae (strain TN): ribH (Q9CCP3; by sequence model)
- Mycobacterium marinum (strain ATCC BAA-535 / M): ribH (B2HP68; by sequence model)
- Mycobacterium sp. (strain JLS): ribH (A3PZ89; by sequence model)
- Mycobacterium sp. (strain KMS): ribH (A1UFM8; by sequence model)
- Mycobacterium sp. (strain MCS): ribH (Q1B9D5; by sequence model)
- Mycobacterium tuberculosis (strain ATCC 25618 / H37Rv): ribH (P9WHE9)
- Mycobacterium tuberculosis (strain CDC 1551 / Oshkosh): ribH (P9WHE8)
- Mycobacterium ulcerans (strain Agy99): ribH (A0PPL7; by sequence model)
- Mycobacteroides abscessus (strain ATCC 19977 / DSM 44196 / CCUG 20993 / CIP 104536 / JCM 13569 / NCTC 13031 / TMC 1543 / L948) (Mycobacterium abscessus): ribH (B1MCA3; by sequence model)
- Mycolicibacterium gilvum (strain PYR-GCK) (Mycobacterium gilvum (strain PYR-GCK)): ribH (A4TC12; by sequence model)
- Mycolicibacterium paratuberculosis (strain ATCC BAA-968 / K-10) (Mycobacterium paratuberculosis): ribH (P61725; by sequence model)
- Mycolicibacterium vanbaalenii (strain DSM 7251 / JCM 13017 / BCRC 16820 / KCTC 9966 / NRRL B-24157 / PYR-1) (Mycobacterium vanbaalenii): ribH (A1T8K2; by sequence model)
- Myxococcus xanthus (strain DK1622): ribH (Q1D349; by sequence model)
- Nautilia profundicola (strain ATCC BAA-1463 / DSM 18972 / AmH): ribH (B9L729; by sequence model)
- Neisseria gonorrhoeae (strain ATCC 700825 / FA 1090): ribH (Q5F9X9; by sequence model)
- Neisseria gonorrhoeae (strain NCCP11945): ribH (B4RJT4; by sequence model)
- Neisseria meningitidis serogroup A / serotype 4A (strain DSM 15465 / Z2491): ribH (P66036; by sequence model)
- Neisseria meningitidis serogroup B (strain ATCC BAA-335 / MC58): ribH (P66037; by sequence model)
- Neisseria meningitidis serogroup C (strain 053442): ribH (A9M2W8; by sequence model)
- Neisseria meningitidis serogroup C / serotype 2a (strain ATCC 700532 / DSM 15464 / FAM18): ribH (A1KSU7; by sequence model)
- Nitratidesulfovibrio vulgaris (strain ATCC 29579 / DSM 644 / CCUG 34227 / NCIMB 8303 / VKM B-1760 / Hildenborough) (Desulfovibrio vulgaris): ribH (P61940; by sequence model)
- Nitratidesulfovibrio vulgaris (strain DP4) (Desulfovibrio vulgaris): ribH (A1VEL0; by sequence model)
- Nitratidesulfovibrio vulgaris (strain DSM 19637 / Miyazaki F) (Desulfovibrio vulgaris): ribH (B8DJF2; by sequence model)
- Nitratiruptor sp. (strain SB155-2): ribH (A6Q4R0; by sequence model)
- Nitrobacter hamburgensis (strain DSM 10229 / NCIMB 13809 / X14): ribH (Q1QMB5; by sequence model)
- Nitrobacter winogradskyi (strain ATCC 25391 / DSM 10237 / CIP 104748 / NCIMB 11846 / Nb-255): ribH (Q3SRV7; by sequence model)
- Nitrosomonas europaea (strain ATCC 19718 / CIP 103999 / KCTC 2705 / NBRC 14298): ribH (Q82S08; by sequence model)
- Nitrosomonas eutropha (strain DSM 101675 / C91 / Nm57): ribH (Q0AD61; by sequence model)
- Nitrosospira multiformis (strain ATCC 25196 / NCIMB 11849 / C 71): ribH (Q2YD51; by sequence model)
- Nocardioides sp. (strain ATCC BAA-499 / JS614): ribH (A1SJG9; by sequence model)
- Nostoc sp. (strain PCC 7120 / SAG 25.82 / UTEX 2576): ribH (Q8YQ43; by sequence model)
- Novosphingobium aromaticivorans (strain ATCC 700278 / DSM 12444 / CCUG 56034 / CIP 105152 / NBRC 16084 / F199): ribH (Q2G669; by sequence model)
- Oceanobacillus iheyensis (strain DSM 14371 / CIP 107618 / JCM 11309 / KCTC 3954 / HTE831): ribH (Q8ELL1; by sequence model)
- Oleidesulfovibrio alaskensis (strain ATCC BAA-1058 / DSM 17464 / G20) (Desulfovibrio alaskensis): ribH (Q30YL2; by sequence model)
- Paenarthrobacter aurescens (strain TC1): ribH (A1R5R8; by sequence model)
- Parabacteroides distasonis (strain ATCC 8503 / DSM 20701 / CIP 104284 / JCM 5825 / NCTC 11152): ribH (A6L8H3; by sequence model)
- Paraburkholderia phymatum (strain DSM 17167 / CIP 108236 / LMG 21445 / STM815) (Burkholderia phymatum): ribH (B2JED1; by sequence model)
- Paraburkholderia phytofirmans (strain DSM 17436 / LMG 22146 / PsJN) (Burkholderia phytofirmans): ribH (B2T6D0; by sequence model)
- Paraburkholderia xenovorans (strain LB400): ribH (Q13V36; by sequence model)
- Paracidovorax citrulli (strain AAC00-1) (Acidovorax citrulli): ribH (A1TPC1; by sequence model)
- Paramagnetospirillum magneticum (strain ATCC 700264 / AMB-1) (Magnetospirillum magneticum): ribH (Q2W4S6; by sequence model)
- Parasynechococcus marenigrum (strain WH8102): ribH (Q7UA19; by sequence model)
- Pasteurella multocida (strain Pm70): ribH (P57869; by sequence model)
- Pectobacterium atrosepticum (strain SCRI 1043 / ATCC BAA-672) (Erwinia carotovora subsp. atroseptica): ribH (Q6D848; by sequence model)
- Pectobacterium carotovorum subsp. carotovorum (strain PC1): ribH (C6DB33; by sequence model)
- Pediococcus pentosaceus (strain ATCC 25745 / CCUG 21536 / LMG 10740 / 183-1w): ribH (Q03D86; by sequence model)
- Pelobacter propionicus (strain DSM 2379 / NBRC 103807 / OttBd1): ribH (A1ANJ6; by sequence model)
- Pelodictyon phaeoclathratiforme (strain DSM 5477 / BU-1): ribH (B4SGD1; by sequence model)
- Pelotomaculum thermopropionicum (strain DSM 13744 / JCM 10971 / SI): ribH (A5D1C7; by sequence model)
- Persephonella marina (strain DSM 14350 / EX-H1): ribH (C0QT44; by sequence model)
- Phocaeicola vulgatus (strain ATCC 8482 / DSM 1447 / JCM 5826 / CCUG 4940 / NBRC 14291 / NCTC 11154) (Bacteroides vulgatus): ribH (A6L3K7; by sequence model)
- Photobacterium leiognathi: ribH (Q01994); ribH (Q93E92; by sequence model)
- Photobacterium phosphoreum: ribH (P51963; by sequence model)
- Photobacterium profundum (strain SS9): ribH (Q6LU12; by sequence model)
- Photorhabdus laumondii subsp. laumondii (strain DSM 15139 / CIP 105565 / TT01) (Photorhabdus luminescens subsp. laumondii): ribH (Q7N0I9; by sequence model)
- Picosynechococcus sp. (strain ATCC 27264 / PCC 7002 / PR-6) (Agmenellum quadruplicatum): ribH (B1XLJ1; by sequence model)
- Picrophilus torridus (strain ATCC 700027 / DSM 9790 / JCM 10055 / NBRC 100828 / KAW 2/3): ribH (Q6L153; by sequence model)
- Polaromonas naphthalenivorans (strain CJ2): ribH (A1VRD9; by sequence model)
- Polaromonas sp. (strain JS666 / ATCC BAA-500): ribH (Q129J1; by sequence model)
- Polynucleobacter asymbioticus (strain DSM 18221 / CIP 109841 / QLW-P1DMWA-1) (Polynucleobacter necessarius subsp. asymbioticus): ribH (A4SVH2; by sequence model)
- Polynucleobacter necessarius subsp. necessarius (strain STIR1): ribH (B1XTA7; by sequence model)
- Porphyromonas gingivalis (strain ATCC 33277 / DSM 20709 / CIP 103683 / JCM 12257 / NCTC 11834 / 2561): ribH (B2RJ75; by sequence model)
- Porphyromonas gingivalis (strain ATCC BAA-308 / W83): ribH (Q7MUR5; by sequence model)
- Prochlorococcus marinus (strain AS9601): ribH (A2BTM4; by sequence model)
- Prochlorococcus marinus (strain MIT 9211): ribH (A9BD87; by sequence model)
- Prochlorococcus marinus (strain MIT 9215): ribH (A8G7E8; by sequence model)
- Prochlorococcus marinus (strain MIT 9301): ribH (A3PFD1; by sequence model)
- Prochlorococcus marinus (strain MIT 9303): ribH (A2C5T7; by sequence model)
- Prochlorococcus marinus (strain MIT 9312): ribH (Q317Z9; by sequence model)
- Prochlorococcus marinus (strain MIT 9313): ribH (Q7V977; by sequence model)
- Prochlorococcus marinus (strain MIT 9515): ribH (A2BZ29; by sequence model)
- Prochlorococcus marinus (strain NATL1A): ribH (A2C5A7; by sequence model)
- Prochlorococcus marinus (strain NATL2A): ribH (Q46IE7; by sequence model)
- Prochlorococcus marinus (strain SARG / CCMP1375 / SS120): ribH (Q7V9M7; by sequence model)
- Prochlorococcus marinus subsp. pastoris (strain CCMP1986 / NIES-2087 / MED4): ribH (Q7UZL7; by sequence model)
- Prosthecochloris aestuarii (strain DSM 271 / SK 413): ribH (B4S3W8; by sequence model)
- Proteus mirabilis (strain HI4320): ribH (B4EU19; by sequence model)
- Protochlamydia amoebophila (strain UWE25): ribH (Q6MCT6; by sequence model)
- Pseudarthrobacter chlorophenolicus (strain ATCC 700700 / DSM 12829 / CIP 107037 / JCM 12360 / KCTC 9906 / NCIMB 13794 / A6) (Arthrobacter chlorophenolicus): ribH (B8H6T9; by sequence model)
- Pseudoalteromonas atlantica (strain T6c / ATCC BAA-1087): ribH (Q15W98; by sequence model)
- Pseudoalteromonas translucida (strain TAC 125): ribH (Q3II28; by sequence model)
- Pseudomonas aeruginosa (strain ATCC 15692 / DSM 22644 / CIP 104116 / JCM 14847 / LMG 12228 / 1C / PRS 101 / PAO1): ribH (Q9HWX5; by sequence model)
- Pseudomonas aeruginosa (strain LESB58): ribH (B7V7Q5; by sequence model)
- Pseudomonas aeruginosa (strain UCBPP-PA14): ribH (Q02SM0; by sequence model)
- Pseudomonas entomophila (strain DSM 28517 / CCUG 61470 / CECT 7985 / L48): ribH (Q1IFM0; by sequence model)
- Pseudomonas paraeruginosa (strain DSM 24068 / PA7) (Pseudomonas aeruginosa (strain PA7)): ribH (A6V049; by sequence model)
- Pseudomonas putida (strain ATCC 47054 / DSM 6125 / CFBP 8728 / NCIMB 11950 / KT2440): ribH (Q88QH6; by sequence model)
- Pseudomonas putida (strain ATCC 700007 / DSM 6899 / JCM 31910 / BCRC 17059 / LMG 24140 / F1): ribH (A5VXW0; by sequence model)
- Pseudomonas putida (strain GB-1): ribH (B0KL70; by sequence model)
- Pseudomonas syringae pv. tomato (strain ATCC BAA-871 / DC3000): ribH2 (Q885J3; by sequence model); ribH1 (Q889Q6; by sequence model)
- Psychromonas ingrahamii (strain DSM 17664 / CCUG 51855 / 37): ribH (A1SUU5; by sequence model)
- Pyricularia oryzae (strain 70-15 / ATCC MYA-4617 / FGSC 8958) (Rice blast fungus) (Magnaporthe oryzae): MGG_04626 (Q9UVT8)
- Pyrobaculum aerophilum (strain ATCC 51768 / DSM 7523 / JCM 9630 / CIP 104966 / NBRC 100827 / IM2): ribH (Q8ZTE3; by sequence model)
- Pyrobaculum arsenaticum (strain DSM 13514 / JCM 11321 / PZ6): ribH (A4WLK4; by sequence model)
- Pyrobaculum calidifontis (strain DSM 21063 / JCM 11548 / VA1): ribH (A3MX07; by sequence model)
- Pyrobaculum neutrophilum (strain DSM 2338 / JCM 9278 / NBRC 100436 / V24Sta) (Thermoproteus neutrophilus): ribH (B1Y9N5; by sequence model)
- Pyrococcus furiosus (strain ATCC 43587 / DSM 3638 / JCM 8422 / Vc1): ribH (Q8U4L8; by sequence model)
- Ralstonia nicotianae (strain ATCC BAA-1114 / GMI1000) (Ralstonia solanacearum): ribH (Q8Y1H8; by sequence model)
- Ralstonia pickettii (strain 12J): ribH (B2U7F0; by sequence model)
- Renibacterium salmoninarum (strain ATCC 33209 / DSM 20767 / JCM 11484 / NBRC 15589 / NCIMB 2235): ribH (A9WR65; by sequence model)
- Rhizobium meliloti (strain 1021) (Ensifer meliloti) (Sinorhizobium meliloti): ribH2 (Q92NI1; by sequence model); ribH1 (Q92QU0; by sequence model)
- Rhizorhabdus wittichii (strain DSM 6014 / CCUG 31198 / JCM 15750 / NBRC 105917 / EY 4224 / RW1) (Sphingomonas wittichii): ribH (A5V939; by sequence model)
- Rhodococcus erythropolis (Arthrobacter picolinophilus): ribH (Q53107; by sequence model)
- Rhodopirellula baltica (strain DSM 10527 / NCIMB 13988 / SH1): ribH (Q7UGV1; by sequence model)
- Rhodopseudomonas palustris (strain ATCC BAA-98 / CGA009): ribH1 (P61726; by sequence model); ribH2 (P61727; by sequence model)
- Rhodopseudomonas palustris (strain BisA53): ribH (Q07MT5; by sequence model)
- Ruminiclostridium cellulolyticum (strain ATCC 35319 / DSM 5812 / JCM 6584 / H10) (Clostridium cellulolyticum): ribH (B8I3K7; by sequence model)
- Ruthia magnifica subsp. Calyptogena magnifica: ribH (A1AWF3; by sequence model)
- Saccharolobus islandicus (strain L.S.2.15 / Lassen #1) (Sulfolobus islandicus): ribH (C3MR14; by sequence model)
- Saccharolobus islandicus (strain M.14.25 / Kamchatka #1) (Sulfolobus islandicus): ribH (C3MX02; by sequence model)
- Saccharolobus islandicus (strain M.16.27) (Sulfolobus islandicus): ribH (C3MZ62; by sequence model)
- Saccharolobus islandicus (strain M.16.4 / Kamchatka #3) (Sulfolobus islandicus): ribH (C4KIE0; by sequence model)
- Saccharolobus islandicus (strain Y.G.57.14 / Yellowstone #1) (Sulfolobus islandicus): ribH (C3N782; by sequence model)
- Saccharolobus islandicus (strain Y.N.15.51 / Yellowstone #2) (Sulfolobus islandicus): ribH (C3NGF3; by sequence model)
- Saccharolobus solfataricus (strain ATCC 35092 / DSM 1617 / JCM 11322 / P2) (Sulfolobus solfataricus): ribH (Q980B5; by sequence model)
- Saccharophagus degradans (strain 2-40 / ATCC 43961 / DSM 17024): ribH (Q21F19; by sequence model)
- Saccharopolyspora erythraea (strain ATCC 11635 / DSM 40517 / JCM 4748 / NBRC 13426 / NCIMB 8594 / NRRL 2338): ribH (A4FBK5; by sequence model)
- Salinibacter ruber (strain DSM 13855 / M31): ribH (Q2S3N1; by sequence model)
- Salinispora arenicola (strain CNS-205): ribH (A8LY39; by sequence model)
- Salmonella agona (strain SL483): ribH (B5EXF8; by sequence model)
- Salmonella choleraesuis (strain SC-B67): ribH (Q57SE7; by sequence model)
- Salmonella dublin (strain CT_02021853): ribH (B5FKS2; by sequence model)
- Salmonella enteritidis PT4 (strain P125109): ribH (B5QTG5; by sequence model)
- Salmonella gallinarum (strain 287/91 / NCTC 13346): ribH (B5R6R8; by sequence model)
- Salmonella heidelberg (strain SL476): ribH (B4T8Q8; by sequence model)
- Salmonella newport (strain SL254): ribH (B4SWQ9; by sequence model)
- Salmonella paratyphi A (strain AKU_12601): ribH (B5BDB5; by sequence model)
- Salmonella paratyphi A (strain ATCC 9150 / SARB42): ribH (Q5PFS8; by sequence model)
- Salmonella paratyphi C (strain RKS4594): ribH (C0Q7U2; by sequence model)
- Salmonella schwarzengrund (strain CVM19633): ribH (B4TM97; by sequence model)
- Salmonella typhi: ribH (P66039; by sequence model)
- Salmonella typhimurium (strain LT2 / SGSC1412 / ATCC 700720): ribH (P66038)
- Serratia proteamaculans (strain 568): ribH (A8GAN7; by sequence model)
- Shewanella amazonensis (strain ATCC BAA-1098 / SB2B): ribH (A1S4C0; by sequence model)
- Shewanella baltica (strain OS155 / ATCC BAA-1091): ribH (A3D7C5; by sequence model)
- Shewanella baltica (strain OS185): ribH (A6WR47; by sequence model)
- Shewanella baltica (strain OS195): ribH (A9KYJ1; by sequence model)
- Shewanella baltica (strain OS223): ribH (B8E6W6; by sequence model)
- Shewanella denitrificans (strain OS217 / ATCC BAA-1090 / DSM 15013): ribH (Q12Q43; by sequence model)
- Shewanella frigidimarina (strain NCIMB 400): ribH (Q086C4; by sequence model)
- Shewanella halifaxensis (strain HAW-EB4): ribH (B0TJZ0; by sequence model)
- Shewanella loihica (strain ATCC BAA-1088 / PV-4): ribH (A3QC62; by sequence model)
- Shewanella oneidensis (strain ATCC 700550 / JCM 31522 / CIP 106686 / LMG 19005 / NCIMB 14063 / MR-1): ribH (Q8EBP3; by sequence model)
- Shewanella pealeana (strain ATCC 700345 / ANG-SQ1): ribH (A8H1Q5; by sequence model)
- Shewanella piezotolerans (strain WP3 / JCM 13877): ribH (B8CJN2; by sequence model)
- Shewanella putrefaciens (strain CN-32 / ATCC BAA-453): ribH (A4Y961; by sequence model)
- Shewanella sediminis (strain HAW-EB3): ribH (A8FSR4; by sequence model)
- Shewanella sp. (strain MR-4): ribH (Q0HL88; by sequence model)
- Shewanella sp. (strain MR-7): ribH (Q0HXJ1; by sequence model)
- Shewanella sp. (strain W3-18-1): ribH (A1RHD5; by sequence model)
- Shewanella woodyi (strain ATCC 51908 / MS32): ribH (B1KJK4; by sequence model)
- Shigella boydii serotype 18 (strain CDC 3083-94 / BS512): ribH (B2U4L8; by sequence model)
- Shigella boydii serotype 4 (strain Sb227): ribH (Q325I6; by sequence model)
- Shigella dysenteriae serotype 1 (strain Sd197): ribH (Q32JG9; by sequence model)
- Shigella flexneri: ribH (P61718; by sequence model)
- Shigella sonnei (strain Ss046): ribH (Q3Z4Z4; by sequence model)
- Shouchella clausii (strain KSM-K16) (Alkalihalobacillus clausii): ribH (Q5WH07; by sequence model)
- Sodalis glossinidius (strain morsitans): ribH (Q2NV98; by sequence model)
- Solibacter usitatus (strain Ellin6076): ribH (Q01T71; by sequence model)
- Solidesulfovibrio magneticus (strain ATCC 700980 / DSM 13731 / RS-1) (Desulfovibrio magneticus): ribH (C4XHY9; by sequence model)
- Sphingopyxis alaskensis (strain DSM 13593 / LMG 18877 / RB2256) (Sphingomonas alaskensis): ribH (Q1GNT5; by sequence model)
- Spinacia oleracea (Spinach): (Q9XH32)
- Staphylococcus aureus: ribH (P0C600; by sequence model)
- Staphylococcus aureus (strain COL): ribH (Q5HF08; by sequence model)
- Staphylococcus aureus (strain JH1): ribH (A6U2N1; by sequence model)
- Staphylococcus aureus (strain JH9): ribH (A5ITT7; by sequence model)
- Staphylococcus aureus (strain MRSA252): ribH (Q6GFT6; by sequence model)
- Staphylococcus aureus (strain MSSA476): ribH (Q6G8G2; by sequence model)
- Staphylococcus aureus (strain MW2): ribH (P61597; by sequence model)
- Staphylococcus aureus (strain Mu3 / ATCC 700698): ribH (A7X3K7; by sequence model)
- Staphylococcus aureus (strain Mu50 / ATCC 700699): ribH (P61595; by sequence model)
- Staphylococcus aureus (strain N315): ribH (P99141; by sequence model)
- Staphylococcus aureus (strain NCTC 8325 / PS 47): ribH (Q2FXG2; by sequence model)
- Staphylococcus aureus (strain Newman): ribH (A6QHU9; by sequence model)
- Staphylococcus aureus (strain USA300 / TCH1516): ribH (A8Z4J3; by sequence model)
- Staphylococcus aureus (strain USA300): ribH (Q2FFX3; by sequence model)
- Staphylococcus aureus (strain bovine RF122 / ET3-1): ribH (Q2YTM0; by sequence model)
- Staphylococcus carnosus (strain TM300): ribH (B9DN29; by sequence model)
- Staphylococcus epidermidis (strain ATCC 12228 / FDA PCI 1200): ribH (Q8CNU3; by sequence model)
- Staphylococcus epidermidis (strain ATCC 35984 / DSM 28319 / BCRC 17069 / CCUG 31568 / BM 3577 / RP62A): ribH (Q5HNE4; by sequence model)
- Staphylococcus haemolyticus (strain JCSC1435): ribH (Q4L7B0; by sequence model)
- Staphylococcus saprophyticus subsp. saprophyticus (strain ATCC 15305 / DSM 20229 / NCIMB 8711 / NCTC 7292 / S-41): ribH (Q49YJ6; by sequence model)
- Staphylothermus marinus (strain ATCC 43588 / DSM 3639 / JCM 9404 / F1): ribH (A3DLT5; by sequence model)
- Stenotrophomonas maltophilia (strain K279a): ribH (B2FNL3; by sequence model)
- Stenotrophomonas maltophilia (strain R551-3): ribH (B4SJC0; by sequence model)
- Streptococcus agalactiae serotype III (strain NEM316): ribH (Q8E657; by sequence model)
- Streptococcus agalactiae serotype Ia (strain ATCC 27591 / A909 / CDC SS700): ribH (Q3K1V6; by sequence model)
- Streptococcus agalactiae serotype V (strain ATCC BAA-611 / 2603 V/R): ribH (Q8E0I2; by sequence model)
- Streptococcus pneumoniae (strain 70585): ribH (C1CAI5; by sequence model)
- Streptococcus pneumoniae (strain ATCC 700669 / Spain 23F-1): ribH (B8ZKD0; by sequence model)
- Streptococcus pneumoniae (strain ATCC BAA-255 / R6): ribH (P66041; by sequence model)
- Streptococcus pneumoniae (strain CGSP14): ribH (B2IS11; by sequence model)
- Streptococcus pneumoniae (strain Hungary19A-6): ribH (B1I8F3; by sequence model)
- Streptococcus pneumoniae (strain JJA): ribH (C1CBX9; by sequence model)
- Streptococcus pneumoniae (strain P1031): ribH (C1CI69; by sequence model)
- Streptococcus pneumoniae (strain Taiwan19F-14): ribH (C1CP44; by sequence model)
- Streptococcus pneumoniae serotype 19F (strain G54): ribH (B5E6C6; by sequence model)
- Streptococcus pneumoniae serotype 2 (strain D39 / NCTC 7466): ribH (Q04MR3; by sequence model)
- Streptococcus pneumoniae serotype 4 (strain ATCC BAA-334 / TIGR4): ribH (P66040; by sequence model)
- Streptomyces avermitilis (strain ATCC 31267 / DSM 46492 / JCM 5070 / NBRC 14893 / NCIMB 12804 / NRRL 8165 / MA-4680): ribH (Q827L9; by sequence model)
- Streptomyces coelicolor (strain ATCC BAA-471 / A3(2) / M145): ribH (Q9EWJ9; by sequence model)
- Streptomyces griseus subsp. griseus (strain JCM 4626 / CBS 651.72 / NBRC 13350 / KCC S-0626 / ISP 5235): ribH (B1W4A5; by sequence model)
- Stutzerimonas stutzeri (strain A1501) (Pseudomonas stutzeri): ribH (A4VHT4; by sequence model)
- Sulfolobus acidocaldarius (strain ATCC 33909 / DSM 639 / JCM 8929 / NBRC 15157 / NCIMB 11770): ribH (Q4JAJ2; by sequence model)
- Sulfurihydrogenibium sp. (strain YO3AOP1): ribH (B2VAC3; by sequence model)
- Sulfurimonas denitrificans (strain ATCC 33889 / DSM 1251) (Thiomicrospira denitrificans (strain ATCC 33889 / DSM 1251)): ribH (Q30TJ8; by sequence model)
- Sulfurisphaera tokodaii (strain DSM 16993 / JCM 10545 / NBRC 100140 / 7) (Sulfolobus tokodaii): ribH (Q975M5; by sequence model)
- Sulfurospirillum multivorans (Dehalospirillum multivorans): ribH (O68250; by sequence model)
- Sulfurovum sp. (strain NBC37-1): ribH (A6QBK7; by sequence model)
- Synechococcus elongatus (strain ATCC 33912 / PCC 7942 / FACHB-805) (Anacystis nidulans R2): ribH (Q31KZ5; by sequence model)
- Synechococcus sp. (strain ATCC 27144 / PCC 6301 / SAUG 1402/1) (Anacystis nidulans): ribH (Q5N0X6; by sequence model)
- Synechococcus sp. (strain CC9311): ribH (Q0IE03; by sequence model)
- Synechococcus sp. (strain CC9605): ribH (Q3ANH6; by sequence model)
- Synechococcus sp. (strain CC9902): ribH (Q3B0Q0; by sequence model)
- Synechococcus sp. (strain RCC307): ribH (A5GQ24; by sequence model)
- Synechococcus sp. (strain WH7803): ribH (A5GHU9; by sequence model)
- Synechocystis sp. (strain ATCC 27184 / PCC 6803 / Kazusa): ribH (P73527; by sequence model)
- Syntrophobacter fumaroxidans (strain DSM 10017 / MPOB): ribH (A0LI20; by sequence model)
- Syntrophotalea carbinolica (strain DSM 2380 / NBRC 103641 / GraBd1) (Pelobacter carbinolicus): ribH (Q3A4L3; by sequence model)
- Syntrophus aciditrophicus (strain SB): ribH (Q2LQN1; by sequence model)
- Teredinibacter turnerae (strain ATCC 39867 / T7901): ribH (C5BS85; by sequence model)
- Thermoanaerobacter pseudethanolicus (strain ATCC 33223 / 39E) (Clostridium thermohydrosulfuricum): ribH (B0KAI3; by sequence model)
- Thermoanaerobacter sp. (strain X514): ribH (B0K0Z0; by sequence model)
- Thermobifida fusca (strain YX): ribH (Q47QZ8; by sequence model)
- Thermococcus gammatolerans (strain DSM 15229 / JCM 11827 / EJ3): ribH (C5A697; by sequence model)
- Thermococcus kodakarensis (strain ATCC BAA-918 / JCM 12380 / KOD1) (Pyrococcus kodakaraensis (strain KOD1)): ribH (Q5JD31; by sequence model)
- Thermococcus onnurineus (strain NA1): ribH (B6YUQ8; by sequence model)
- Thermodesulfovibrio yellowstonii (strain ATCC 51303 / DSM 11347 / YP87): ribH (B5YHQ1; by sequence model)
- Thermosynechococcus vestitus (strain NIES-2133 / IAM M-273 / BP-1): ribH (Q8DMP4; by sequence model)
- Thermotoga maritima (strain ATCC 43589 / DSM 3109 / JCM 10099 / NBRC 100826 / MSB8): ribH (Q9X2E5; by sequence model)
- Thermotoga neapolitana (strain ATCC 49049 / DSM 4359 / NBRC 107923 / NS-E): ribH (B9K7K0; by sequence model)
- Thermotoga petrophila (strain ATCC BAA-488 / DSM 13995 / JCM 10881 / RKU-1): ribH (A5ILQ1; by sequence model)
- Thermotoga sp. (strain RQ2): ribH (B1LAJ8; by sequence model)
- Thermus thermophilus (strain ATCC 27634 / DSM 579 / HB8): ribH (Q5SLF7; by sequence model)
- Thermus thermophilus (strain ATCC BAA-163 / DSM 7039 / HB27): ribH (P61728; by sequence model)
- Thiobacillus denitrificans (strain ATCC 25259 / T1): ribH (Q3SGU9; by sequence model)
- Tolumonas auensis (strain DSM 9187 / NBRC 110442 / TA 4): ribH (C4LAE1; by sequence model)
- Trichlorobacter lovleyi (strain ATCC BAA-1151 / DSM 17278 / SZ) (Geobacter lovleyi): ribH (B3E758; by sequence model)
- Trichormus variabilis (strain ATCC 29413 / PCC 7937) (Anabaena variabilis): ribH (Q3MCG0; by sequence model)
- Tropheryma whipplei (strain TW08/27) (Whipple's bacillus): ribH (Q83HB9; by sequence model)
- Tropheryma whipplei (strain Twist) (Whipple's bacillus): ribH (Q83FM6; by sequence model)
- Verminephrobacter eiseniae (strain EF01-2): ribH (A1WS77; by sequence model)
- Vesicomyosocius okutanii subsp. Calyptogena okutanii (strain HA): ribH (A5CWS3; by sequence model)
- Vibrio campbellii (strain ATCC BAA-1116): ribH (A7MWU0; by sequence model)
- Vibrio cholerae serotype O1 (strain ATCC 39315 / El Tor Inaba N16961): ribH (Q9KPU4; by sequence model)
- Vibrio parahaemolyticus serotype O3:K6 (strain RIMD 2210633): ribH (Q87RU4; by sequence model)
- Vibrio vulnificus (strain CMCP6): ribH (Q8DF99; by sequence model)
- Vibrio vulnificus (strain YJ016): ribH (Q7MN53; by sequence model)
- Wigglesworthia glossinidia brevipalpis: ribH (Q8D291; by sequence model)
- Wolbachia pipientis subsp. Culex pipiens (strain wPip): ribH (B3CL66; by sequence model)
- Wolbachia pipientis wMel: ribH (P61729; by sequence model)
- Wolbachia sp. subsp. Brugia malayi (strain TRS): ribH (Q5GT94; by sequence model)
- Wolbachia sp. subsp. Drosophila simulans (strain wRi): ribH (C0R5L5; by sequence model)
- Wolinella succinogenes (strain ATCC 29543 / DSM 1740 / CCUG 13145 / JCM 31913 / LMG 7466 / NCTC 11488 / FDC 602W) (Vibrio succinogenes): ribH (Q7MAF0; by sequence model)
- Xanthobacter versatilis: ribH (A7INA7; by sequence model)
- Xanthomonas campestris pv. campestris (strain 8004): ribH (Q4UQU3; by sequence model)
- Xanthomonas campestris pv. campestris (strain ATCC 33913 / DSM 3586 / NCPPB 528 / LMG 568 / P 25): ribH (Q8PCM7; by sequence model)
- Xanthomonas campestris pv. campestris (strain B100): ribH (B0RVD2; by sequence model)
- Xanthomonas citri pv. citri (strain 306): ribH (Q8PPD6; by sequence model)
- Xanthomonas euvesicatoria pv. vesicatoria (strain 85-10) (Xanthomonas campestris pv. vesicatoria): ribH (Q3BXI0; by sequence model)
- Xanthomonas oryzae pv. oryzae (strain MAFF 311018): ribH (Q2NZ91; by sequence model)
- Xanthomonas oryzae pv. oryzae (strain PXO99A): ribH (B2SNW4; by sequence model)
- Xylella fastidiosa (strain 9a5c): ribH (Q9PES4; by sequence model)
- Xylella fastidiosa (strain M12): ribH (B0U4K3; by sequence model)
- Xylella fastidiosa (strain M23): ribH (B2I8Q5; by sequence model)
- Xylella fastidiosa (strain Temecula1 / ATCC 700964): ribH (Q87AS7; by sequence model)
- Yersinia enterocolitica serotype O:8 / biotype 1B (strain NCTC 13174 / 8081): ribH (A1JNS3; by sequence model)
- Yersinia pestis: ribH (Q8ZC41; by sequence model)
- Yersinia pestis (strain Pestoides F): ribH (A4TPG7; by sequence model)
- Yersinia pestis bv. Antiqua (strain Angola): ribH (A9R2J8; by sequence model)
- Yersinia pestis bv. Antiqua (strain Antiqua): ribH (Q1C4I4; by sequence model)
- Yersinia pestis bv. Antiqua (strain Nepal516): ribH (Q1CL92; by sequence model)
- Yersinia pseudotuberculosis serotype I (strain IP32953): ribH (Q66DV8; by sequence model)
- Yersinia pseudotuberculosis serotype IB (strain PB1/+): ribH (B2K6T3; by sequence model)
- Yersinia pseudotuberculosis serotype O:1b (strain IP 31758): ribH (A7FLE8; by sequence model)
- Yersinia pseudotuberculosis serotype O:3 (strain YPIII): ribH (B1JIE2; by sequence model)
- Zymomonas mobilis subsp. mobilis (strain ATCC 31821 / ZM4 / CP4): ribH (Q5NQA8; by sequence model)

Literature: PMID:8674771, PMID:8969176, PMID:11237620, PMID:15723519, PMID:7893702

Enzyme classification: EC 2.5.1.78, 6,7-dimethyl-8-ribityllumazine synthase
Gene Ontology function: GO:0000906 6,7-dimethyl-8-ribityllumazine synthase activity
Cross-references: EcoCyc LUMAZINESYN-RXN; MetaCyc LUMAZINESYN-RXN; KEGG R04457
Rhea entry RHEA:26152. (part 2 of 2)
